Text mining of the figure suggests these Homo sapiens genes: TRPM4, TRPM5, CALHM3, CALHM1, OTOP1

Caption: Neural pathway of taste perception. Abbreviations: CALHM 1/3—Calcium homeostasis modulator 1/3; CN—Cranial Nerves; ENaC—Epithelial sodium channel; GPCRs—family of G-protein–coupled receptors (mGluR4—metabotropic glutamate receptor; T1R1—taste receptor type 1 member 1; T1R2—taste receptor type 1 member 2; T1R3—taste receptor type 1 member 3; T2R—taste receptor type 2); OTOP1—Otopetrin 1; TRPM 4/5—Ca2+-activated monovalent cation channels. Image provided by Servier Medical Art (https://smart.servier.com/), licensed under CC BY 4.0 (https://creativecommons.org/licenses/by/4.0/, accessed on 1 May 2025)
Paper: Effect of Phenolic Compounds and Terpenes on the Flavour and Functionality of Plant-Based Foods. Natalia Kurhaluk, et al. Nutrients. 2025 Nov;17(21). PMC12609125, F1
Pathway figure: Neural pathway of taste perception
